Pathway figure: TAZ ameliorates the microglia-mediated inflammatory response via the Nrf2-ROS-NFKB pathway
Paper: TAZ ameliorates the microglia-mediated inflammatory response via the Nrf2-ROS-NF-κB pathway. Ji-Cheng Huang, et al. Mol Ther Nucleic Acids. 2022 Jun 14;28:435-449. PMC9043866, GA1
Text mining of the figure suggests these Homo sapiens genes: CASP3, BAX, TAFAZZIN, WWTR1, GPX1, GPX2, GPX3, GPX4, GPX5, GPX6, GPX7, GPX8, TEAD1, TEAD2, TEAD3, TEAD4, GABPA, NFE2L2, IRF6, RELA, SYT1, GORASP1, WNK1, CD40, ARHGEF7, ASCC1, H3P40, IL18, IL6, TNF

Caption: Figure
